Curated chemical-gene interactions, Comparative Toxicogenomics Database (part 8 of 18)
Organism: Homo sapiens

- SLC22A6, SLC22A8, SLC22A9, SLC25A18, SLC25A41, SLC27A3, SLC2A4, SLC30A3, SLC32A1, SLC35B2, SLC36A2, SLC37A2, SLC38A12, SLC38A4, SLC4A2, SLC4A8, SLC5A5, SLC6A14, SLC6A18, SLC6A5, SLC6A7, SLC8A3, SLC9A1, SLITRK1, SMAD7, SMCO1, SMIM24, SMIM3, SNAP25, SNCB, SNPH, SNRNP40, SNU13, SNX16, SNX20, SOCS3, SORCS3, SORT1, SOWAHB, SOX17, SP6, SPAG16, SPATS2L, SPDEF, SPDYE3, SPG7, SPINK5, SPINK8, SPINT3, SPMAP1, SPRING1, SPRR1A, SPRR1B, SPRR2E, SPRR3, SPRR4, U2SURP, SRRM3, SRRT, SRSF7, SSC4D, SSMEM1, SSTR3, ST3GAL1, ST6GALNAC5, ST8SIA5, STIM1, STS, STUM, STXBP1, SULT1C2, SUSD2, SUSD6, SV2B, SYBU, SYCE1L, SYNGR2, SYT13, SYT16, SYTL5, TACR1, TAGAP, TAMALIN, TAPBP, TARS3, TAS1R1, TASOR2, TATDN3, TAX1BP1, TAX1BP3, TBX15, TCAIM, TCERG1L, TCF3, TCHHL1, TCL1B, TCP11L2, TEAD2, TEKTL1, TEP1, TEX13A, TEX14, TFAP2B, TFAP4, TFCP2L1, TFEB, TFF3, TFR2, TGFB1I1, THAP11, THSD7B, TIAL1, TIGIT, TIMM17A, TIMM44, TIMM8A, TIMP2, TLCD1, TLR7, TM2D2, TMC2, TMCC3, TMCO5A, TANGO6, TMEM105, TMEM117, TMEM132B, TMEM134, TMEM154, TMEM169, TMEM198, TMEM200A, TMEM213, TMEM229B, TMEM239, TMEM254, TMEM259, TMEM40, TMEM47, TMEM86A, TMF1, TMPRSS11A, TMPRSS11F, TMPRSS6, TMX4, TNF, TNFRSF10C, TNFRSF13B, TNFRSF18, TNN (PMID 27901495)
- TNNC1, TNS1, TP53INP2, TPBG, TPM3, TRAF1, TRAF4, TRAIP, TREML2, TRIM11, TRIM13, TRIM14, TRIM22, TRIM37, TRIM41, TRIM62, TRIM71, TRIP6, TRMT10A, TRMT44, TRPS1, TRPV4, TRPV6, TSC22D1, TSGA10, TSPAN15, TSPAN3, TSPAN9, TSPO2, TSSC4, TTC22, TTC33, TTR, TUBB, TUBB3, TULP1, TWIST2, TXNRD2, TYW1B, UAP1L1, UBASH3B, UBD, UBE2A, UBP1, UBQLN3, UBXN11, UCK2, ULBP2, UNC119, UNC5A, UNC5C, UNC5D, UPF1, UPF3A, UPK2, UQCC2, UQCRB, URB1, USP2, USP22, VAV1, VCF1, VGF, VGLL2, VGLL4, VHL, VILL, VIPR2, VMO1, VN1R2, VPS13D, VPS33B, VPS37B, VRTN, VSIG4, VSTM4, WDFY4, WDR45, WDR86, WDR93, WDTC1, WFDC2, WFDC5, WFDC6, WFDC9, WFS1, WIPF1, WIPF3, WNT3A, WNT5B, WNT6, WNT9A, WNT9B, GET1, WWP2, XCL2, XKR4, XRCC2, XRCC5, YWHAH-AS1, ZBTB45, ZBTB7B, ZC2HC1B, ZC3H12A, ZC3H18, ZC3H7B, ZCCHC14, ZDHHC22, ZFP3, ZFP36L1, ZFP90, ZFPM1, ZFTRAF1, ZMIZ2, ZNF185, ZNF208, ZNF22, ZNF230, ZNF280C, ZNF282, ZNF396, ZNF438, ZNF439, ZNF44, ZNF441, ZNF443, ZNF473, ZNF48, ZNF488, ZNF502, ZNF503, ZNF572, ZNF573, ZNF577, ZNF625, ZNF648, ZNF649, ZNF653, ZNF662, ZNF677, ZNF705A, ZNF763, ZNF771, ZNF813, ZNF823, ZNF862, ZNF91, ZSWIM3, ZSWIM7, ZZEF1 (PMID 27901495)

The compound affects the methylation of exon:
- ABCA6, ABR, ACTL9, ACTRT2, ADAM30, ADAMTS5, ADCY10, ADIG, ADM5, ADRA1A, ADRA2C, ADRB2, ADRB3, AGBL2, AHCYL2, AKR1B10, ANK2, ANKRD24, ANKRD65, ANKUB1, ANXA2R, ANXA9, APOA4, AR, ARHGAP36, ARHGAP40, ARHGAP6, ARHGEF25, ARHGEF9, ARX, ASB18, ASCL1, ASCL2, ASCL4, ASIC3, ASIC4, ASPA, ASPDH, ATG4C, ATP11AUN, ATP13A5, ATP6V1B1, ATXN3L, AVPR1A, BARHL2, BCAS1, BCHE, BCL11A, BCL2A1, BDH2, BEX2, BEX4, BICDL2, BIRC7, BMP15, BPIFB1, BPIFB4, BSND, BSX, BTNL9, C12orf56, C1QL2, C1QTNF1, C22orf42, C3orf22, C3orf62, C6orf120, C6orf163, C6orf47, C8orf48, C8orf74, CA14, CACNA1E, CACNA1H, CACNB2, CACNG1, CALCA, CALML4, CAPN9, CASP9, CAVIN2, CBLL2, CCDC136, KASH5, CCDC198, CCDC33, CCDC87, CCL14, CCL16, CCL8, CCNA1, CD1A, CD27, CD33, CD40, CD99L2, CDH22, CDH23, CDK5R2, CDKL5, CDR1, CDRT15P3, CDX4, CECR2, TMEM121B, CELF2, CELF4, CELSR3, CES5A, CFAP251, CHST7, CIMAP1D, CLDN10, CLDN19, CLDN23, CLDN5, CLDN9, CLEC4E, CLEC4F, CLRN1, CMTM5, CNBD1, CNDP2, CNGB3, CNNM1, COL8A2, COX7B, CPA6, CPN1, CPXM2, CREB3L3, CSN2, CST6, CST7, CX3CR1, CYP2B6, CYP2E1, CYP4A11, CYP7B1, CYTL1, DACH2, DCAF12L1, DCDC2B, DCHS2, DCN, DDR2, DENND1C, DGLUCY, DISP1, DLG2 (PMID 27901495)
- DLG3, DMPK, DNAJB13, DNASE1L1, DOK2, DOK5, DPP10, DTX1, DYNLT3, EDN2, EMX2, EN1, ENPEP, EPPIN, EPPK1, ERMN, ESRRG, ETFB, ETV2, EVX1, EXOC8, F8, FABP1, FAM110C, RTL8C, FAM222A, FAM3A, FAM47B, FAM47C, FBXO43, FBXW12, FEM1A, FER1L5, FETUB, FEV, FFAR1, FGD1, FGF6, FGFBP2, FGFR4, FLVCR2, FOLR1, FOXC2, FOXF2, FOXL2, FOXO4, FSCN2, FTHL17, FUT6, FYB2, GAB3, GALNTL6, GARIN6, GAS1, GBA3, GCKR, GDI1, GDPD2, GFOD3P, GFRA2, GIMAP5, GLRA1, GLTPD2, GLYAT, GPM6A, GPM6B, GPR148, GPR152, GPR20, GPX6, GREB1, GRIK4, GRIN1, GRIN3A, GRIP2, GRIPAP1, GSTM1, GTSF1L, H1-0, HAMP, HCLS1, HDAC6, HEPH, HESX1, HHIPL2, HLA-DMA, HLA-DQA2, HLA-DQB1, HLA-DRB1, HMGB3, HNF1B, HOXA13, HOXA2, HOXB2, HOXB4, HOXB8, HOXC10, HOXC11, HOXD10, HPDL, HPN, HSD17B10, HTR1B, HTR5A, IDS, IFNL3, IL13RA1, INA, INMT, INSM1, INSM2, IP6K3, IQSEC2, IRAK1, IRS1, IRS4, ITM2A, ITPRIPL2, JAML, KCNA4, KCNA5, KCNAB1, KCNE4, KCNE5, KCNF1, KCNIP3, KCNK2, KCNQ5, KDM5D, KIAA1210, KIF25, KISS1, KLF14, KLHDC7A, KLHDC7B, KLHL1, KLHL13, KLHL40, KLK1, KRT23, KRTAP10-9, KRTAP23-1, LAGE3, LAMB4, LAMP5, LANCL2, LANCL3, LAX1, LCE1A, LDHAL6A (PMID 27901495)
- LDHD, LDOC1, LGALS2, LHX1, LINC01588, LINC02897, LINC02910, LONRF3, LRRC14B, LRRC30, LUM, LVRN, LY6G5C, LY6K, LYPD5, MAB21L4, MAFB, MAGEB3, MAGEE1, MAGT1, MAOB, MAP10, MAP3K15, MAP3K7CL, MAPK8IP2, MBOAT4, MC4R, MCCC1, MEGF6, MFAP5, MGAT4B, MKRN3, MMGT1, MMP27, MN1, MORN4, MPPED2, MS4A3, MS4A6A, MS4A6E, MSH4, MST1R, MT1E, MTCP1, MTM1, MTUS2, MYF5, MYF6, MYH2, MYOC, MYOM3, MYOZ1, NAA11, NAGA, NAP1L2, NAP1L5, NAV1, NAV2, NAV3, NCKAP5, NDN, NSMCE3, NDUFA1, NEFL, NEUROD1, NHSL2, NINJ2, NKAP, NKAPL, NKX2-5, NLGN2, NLRC3, NLRP12, NME8, NOS2, NOTCH4, NPPB, NPR1, NR0B1, NR1H3, NR1I3, NRCAM, NTMT2, NUDT11, NUP210L, NUPR1, OAS2, OBSL1, OC90, OCSTAMP, OLFM4, OLFML2B, OPHN1, OPRD1, OPRM1, OR10A4, OR10A7, OR10C1, OR10G3, OR10H4, OR10X1, OR11H4, OR12D2, OR12D3, OR13A1, OR13J1, OR14J1, OR1J2, OR1M1, OR2AG1, OR2D2, OR2G2, OR2J2, OR2J3, OR2T1, OR2T6, OR2V2, OR2W1, OR4A16, OR4K17, OR4N4, OR4P4, OR4X1, OR51A7, OR51E2, OR51G1, OR52I2, OR52R1, OR5T2, OR5V1, OR6K6, OR8B2, OR8D1, OR8D2, OR8K3, OTOA, OTUD6A, P2RY1, PAEP, PARP6, PAX1, PCDH19, PCDH8, PCDHA1, PCDHAC1, PCDHB11, PCDHB14, PCDHB15, PCDHB16, PCDHB2 (PMID 27901495)
- PCDHB3, PCDHB5, PCDHB6, PCDHB7, PCDHB8, PCDHGA1, PCDHGA2, PCDHGB1, PDCD1, PDE1A, PDGFRA, PDZD11, PDZD4, PF4, PFKFB1, PGK1, PGRMC1, PHF6, PHF8, PHKA2, PIK3IP1, PITX2, PKD2L1, PKD2L2, PKDREJ, PLEKHG4, PLP1, PNMA1, PNMA8B, POM121L2, PON3, POU3F2, PPDPFL, PPEF1, PPP1R3F, PPP1R3G, PPY, NPY4R, PRAC1, PRAMEF12, PREPL, PRF1, PRICKLE2, PROB1, PROP1, PRPS2, PRR18, PRR21, PRTFDC1, PSAPL1, PTCHD1, PTGER3, PTHLH, PTPRR, RAB37, RAB39B, RAB40AL, RAB9B, RADX, RAP1GAP2, RAPGEF3, RAPSN, RASGRF1, RBM15B, RBM24, RBM47, RDH8, RENBP, RGS4, RGS9BP, RIMS1, RNASE10, RNASE7, RNF128, ROBO2, RPS4Y2, RPS6KA3, RSAD2, RTBDN, RUNX3, RXFP3, S100Z, SAA4, SALL2, SBK2, SCAND3, SCML1, SCN2B, SEC14L4, SELENOV, SEMA3E, SFRP2, SGCD, SGCE, SGCG, SGK1, SH3KBP1, SHISA2, SHROOM4, SIGIRR, SIGLEC8, SIRPB2, SLC10A2, SLC12A4, SLC16A2, SLC17A9, SLC1A7, SLC22A8, SLC25A2, SLC25A26, SLC2A9, SLC35A2, SLC39A2, SLC4A1, SLC5A11, SLC5A2, SLC5A8, SLC67A1-AS, SLC6A18, SLC9A6, SLFN12, SLFN14, SLFNL1, SLITRK1, SMARCA1, SMC1B, SMIM10, SMPX, SNX18, SNX19, SORBS1, SOX1, SOX10, SOX14, SOX15, SOX21, SOX3, SPATA31G1, SPEN, SPON1, SRD5A2, SST, STAB2, SULT2A1, SYBU, SYCP1, SYN3, SYNE1, SYT11, SYTL3 (PMID 27901495)
- SYTL4, TACC1, TACR1, TACR2, TAFAZZIN, TAS2R7, TBC1D8B, TBCC, TBL1Y, TBPL2, TBR1, TBX15, TBX21, TBX5, TCEAL8, TCEAL9, TCL1B, TEKT4, TEX15, TEX29, TFPI, TIFAB, TMCC1, TMEM100, TMEM132E-DT, TMEM164, TMEM200C, CDC50B, TMSB4Y, TIPE1, TNFSF11, TNNI3, TNXB, TP53AIP1, TPM4, TPTE, TRIL, TRIM10, TRIM29, TRIM63, TRIM75, TRIM9, TRMT2B, TSC22D1, TSC22D3, TSHR, TSHZ2, TSPOAP1, TSPY1, TSPY2, TSPYL1, TSPYL2, TSPYL5, TSSK2, TTLL2, TTLL6, TXLNGY, TXNIP, UBA1, UBQLN2, UCN3, UFSP1, UPF3B, UPRT, USP26, USP51, USP54, UTP14A, UTY, VMO1, VSIG8, VTN, WDR44, WFDC6, XPNPEP2, YBX2, ZBP1, ZDHHC15, ZEB1, ZNF112, ZIC3, ZMYND10, ZNF232, ZNF234, ZNF469, ZNF563, ZNF681, ZNF703, ZNF708, ZNF711, ZNF93, ZXDB (PMID 27901495)
- ACLY, ACTN2, ANKRD17, AREL1, ARHGAP1, ARSH, ATP1A4, ATP8A2, ATXN7L2, AXL, BCOR, BLTP1, BOC, BSN, CACNA1C, CACNA1F, CAPN8, CARD11, CAVIN3, CCDC70, CDH3, CDH6, CDK11B, CDK4, CDS2, CFAP65, CFAP74, CHD5, CKAP2, CNNM3, COG8, COL14A1, COL2A1, COL5A3, COL7A1, CPNE5, CSMD1, CSMD2, DAG1, DBN1, DET1, DHRS2, DNAH1, DNALI1, DOC2A, DOCK4, DOCK5, DOCK6, DOP1A, DPEP1, DSCAML1, DYRK2, E2F4, EHBP1L1, EHMT2, EIF4E2, ELK1, ELN, ELOF1, EPHA1, ETNK2, EVA1A, FAM131B, FAM131C, FAM178B, FAT2, FBXO17, FBXO38, FLNB, FLNC, FMN2, FNDC1, FOXH1, FOXI1, FOXRED2, FSTL4, GASK1A, GOLGA6A, GP6, GPR179, GPR37L1, GRID1, GRK2, HEATR5B, IDO2, INPP5D, INTS5, IPO4, IRF5, ITGA8, IVD, KANK1, KANK4, KCNJ14, KIAA0319, KIF17, KIF2B, KIF3C, KIRREL3, KLC4, KRT5, KSR1, LAMA2, LAMA5, LAMB2, LCP2, LGI2, LPAR5, MARCHF8, MASP1, MAZ, MDN1, MEGF8, METTL21C, MOV10, MYO1G, MYO5C, MYO7B, MYOM1, MYT1, NBEAL2, NMT1, NRAP, OBSCN, ODF2, OTOG, OTOGL, OTOP2, PALLD, PATJ, PC, PCSK5, PELI3, PHLDB1, PHLDB2, PLEK2, POC1A, POLN, POLR3A, PREX1, PRRC2A, PRX, PSMD2, PSMD8, PTK2B, PTPRH, RAD54L, RALGDS, RANBP3L, RAP1GAP (PMID 30157460)
- RASL11A, RCAN1, RCCD1, RDH13, RECQL5, RER1, RPAP1, RS1, RTP5, SCUBE1, SEPTIN9, SERPINA10, SFXN3, SGSM2, SIGLEC11, SIGLEC14, SLC17A7, SLC49A3, SLCO4A1, SNPH, SPATA31A3, SPATA7, SSTR2, SUOX, SUSD4, TAPBP, TBC1D4, TEAD4, TENM2, TEX13B, TFAP2C, TIMD4, TJAP1, TLL2, TM6SF2, TMPRSS13, TNFRSF10A, TNFRSF19, TNS2, TPCN1, TRIM66, TRMT9B, TROAP, TRPC7, TTC28, TTF1, TYRP1, UBAP2L, ULK1, UNC80, VASH2, VGLL1, VPS13C, WDR37, WDR7, WDR90, XDH, YARS1, YIPF2, ZBED4, ZER1, ZNF264, ZNF335, ZNF485, ZNF641, ZNF831, ZXDA (PMID 30157460)

The compound results in decreased methylation of 5' UTR:
- ABCC5, ABCG2, ABCG5, ABHD8, ABI3BP, ABRACL, ACBD4, ACOX3, ACSBG2, ACTC1, ADAMDEC1, ADAMTSL5, ADAT3, ADCY3, ADCY8, ADGRF1, ADGRF4, ADHFE1, ADIRF, ADNP, ADORA1, ADPRH, AFF1, AFTPH, AGAP11, AKAP14, AKAP4, AKNAD1, AKR1E2, AKT2, AKTIP, ALAS2, ALDH1L1, ALG1L1P, ALS2CL, AMIGO2, ANGPTL2, ANO4, ANO9, ANXA8L1, APCDD1L, APOC1, APOE, APTX, ARAP2, ARF1, ARHGAP25, ARHGAP27, ARHGEF28, ARHGEF38, ARHGEF6, ARMCX1, ARSI, ARSL, ASCC2, ASGR1, ASPDH, ATF2, ATOSB, ATP6V0D2, ATP8B4, B3GALNT1, B4GALT4, BAG6, BAHD1, BANF2, BATF, BCKDK, BCO1, BLNK, BNIPL, BPGM, BRD3, BRD4, BRINP3, BRPF1, BRPF3, BTBD10, C10orf95, CLMB, C1GALT1, C1orf116, C1orf210, C1QC, C1QTNF4, C2CD4A, C2orf76, C6orf132, C6orf141, CA5B, CADM3, CALCRL, CALHM3, CANT1, CAP1, CAPN1, CARHSP1, CBLC, CC2D1B, CCDC120, CCDC163, CCDC186, CCDC30, CCDC60, CCDC77, CCR2, CD160, CD300LG, CD53, CDC42EP3, CDH1, CDH5, CDHR5, CDKN1A, CDYL, CEACAM19, CEP170B, CFAP20DC, CFAP276, CFP, CGN, CHD8, CHRFAM7A, CHRM1, CHRM5, CHRNA2, CHRNB3, CHST9, CILP2, CIMAP1A, CLDN3, CLDN7, CLEC18A, CLIC2, CLIP2, CLK4, CLSTN3, CLXN, CNOT3, COL11A1, COL25A1, COLEC11, COMT, CORIN, CORO1B, COX6B2, CPNE1, CPNE3, CPT1C, CPXCR1 (PMID 27901495)
- CRACD, CRELD1, CROT, CRYBA2, CSMD3, CSN1S1, CSNK1G1, CTSV, CUL1, CWC22, CYB561A3, CYP51A1, CYSRT1, DAG1, DBNDD2, DCUN1D3, DEFA1B, DENND3, DEPDC7, DGKA, DGKZ, DIRAS1, DIS3L2, DLG2, DLL3, DLX1, DMTN, DNAH9, DNAJA4, DNAJC22, DNMT3B, DPPA2, DSC3, DYDC2, DYNLL1, DYRK1B, DZIP1, ECHDC1, ECSIT, EDDM3B, EGLN2, EHD2, EHF, ELAPOR1, ELF3, EMB, ENTPD3, ENTPD8, EOGT, EPN2, EPN3, EPS8, EPSTI1, ERBIN, ESRRA, ETS2, ETV3, EVC2, EYA1, EYS, FAAH2, FAHD2A, SIRAL2, FAM149A, FAM181A, FAM50B, FAM53B, RIPOR1, SACK1B, SACK1F, SACK1H, LRATD2, FAN1, FAP, FAXDC2, FBXL9P, FBXO17, FBXO27, FBXO32, FBXO34, FBXO6, FBXW2, FCER1A, FERMT1, FGD3, FGD4, FGFR1OP2, FGFRL1, FHIP1B, FOXA2, FOXP4, FPR1, FRA10AC1, FUT1, FUT2, FUT5, FUZ, FXYD3, FZD6, FZR1, GABRA1, GABRG1, GALE, GALM, GARIN3, GATA4, GBP2, GJB5, GJC1, GLIPR1L1, GLRB, GLUL, GMFG, GNG13, GNLY, GNPDA1, GOLM1, GP5, GPR183, GPR65, GPR68, GPR87, GPRASP1, GPRC5A, GPSM3, GRAMD2B, GRB10, GREB1L, GSTCD, GYPC, H1-1, H3C1, HAS2, HAS3, HBP1, HELZ, HIPK1, HK1, HOMER3, HORMAD2, HOXA1, HOXA13, HOXB8, HOXC9, HRAS, HRC, HSD17B7, HTR3E, CILK1, IER2 (PMID 27901495)
- IFI16, IFIH1, IFT52, IGSF22, IGSF3, IKBKE, IL18, IL1B, IL38, IL1RAP, IL1RAPL1, IL33R, IL36R, IL23A, IL37, IL4R, IMMP2L, INAVA, INPP4A, INSM2, INSYN2B, IQCK, IRF6, ISL1, ISYNA1, ITCH, NMRK2, ITGB4, ITIH4, ITSN1, ITSN2, IVNS1ABP, IYD, JAK3, JPH4, JUP, KANK1, KCNJ4, KCTD18, KDM4A, KIAA0232, KIAA0319L, KIAA1958, KIDINS220, KIF18B, KLC4, KLF12, KLHDC8B, KLHDC9, KLHL8, KLK10, KRT17, KRTAP26-1, LAIR1, LARP1B, LDAF1, LEMD2, LGALS8, LGSN, LHFPL1, LIF, LIG1, LIG4, LILRB1, LIN54, LINC02872, LIPG, LITAF, LLGL2, LOX, LOXL3, LPAR2, ADGRL2, LPO, LRFN2, LRFN5, LRRC17, LRRC8C, LRRTM4, LSM6, LYG1, LYPD6, LYRM1, MAB21L3, MACF1, MACROH2A1, MAGEA5P, MAGEB18, MAGIX, MAJIN, MAML2, MAMSTR, MANSC1, MAP1LC3B2, MAP3K12, MAPRE1, MAPRE2, MARCHF1, MARCHF7, MARCKSL1, MARVELD2, MB, MEAK7, MECOM, MEST, MET, MFN2, MFSD6, MGA, MGARP, MGAT4C, MGLL, MICB, MIGA2, MRTFA, MKRN3, MLH3, MMP14, MOCS1, MPP2, MRAS, MS4A13, MSLN, MSR1, MSS51, MTERF2, MTFR1, MTHFR, MTIF3, MUTYH, MVK, MYADML2, MYEOV, MYH14, MYL12A, MYLK3, MYO1F, MYORG, NACC2, NADK2, NAP1L4, NBPF3, NCK1, NCOR2, NDST1, NECTIN4, NEK5, NEU4, NEUROD1, NEUROD4 (PMID 27901495)
- NFYC, NIN, NIPAL3, NKG7, NKX2-5, NLGN4Y, NLRP12, NLRP7, NNT, NPSR1, NR2E1, NR3C1, NR3C2, NR4A3, NRBP2, NRROS, NSMCE2, NTF4, NUDT12, NUMA1, NUP98, NWD1, NXPH1, OAT, OC90, ODAD2, ODAPH, ODF2L, OLA1, OPCML, OPTN, ORAI2, OSBPL9, OTOF, OTX1, OVOL1, OXTR, P2RY10, P4HA2, PACRG, PAGE4, PAGE5, PAH, PAK2, PAK4, PAPLN, PAPPA2, PCBP4, PCDHGA2, PCED1B, PCMTD1, PCNX4, PCYT1A, PDE11A, PDE2A, PDPN, PEAK3, PGPEP1L, PHACTR3, PHC2, PHF1, PHLDB2, PHLPP1, PHYHIPL, PIDD1, PIF1, PIGV, PIGZ, PIRT, PKHD1, PLAC8, PLB1, PLEKHA2, PLEKHF2, PLEKHG6, PLEKHH1, PLET1, PLGRKT, PLIN5, PLOD2, PLSCR5, PLTP, PLXNA2, PLXNB1, PNLIPRP1, PNMA5, PNPLA4, POP1, POR, POU4F3, PPARA, PPFIA4, PPM1F, PPM1H, PPM1K, PPP1R26, PPP6R3, PRG2, CAVIN3, PRKCH, PROSER2, PRRC2C, PRRG3, PRRG4, PRRT2, PRRT3, PRX, PSKH1, PTGER1, PTN, PTPN13, PTPN22, PTPN5, PTPRF, R3HDML, RAB19, RAB3A, RAB9B, RAC1, RALB, RALGPS1, RAPGEFL1, RARRES1, RASSF6, RASSF9, RBM4B, REG1B, RELT, RERG, RFX3, RGN, RHOG, RNASE1, RNF133, RNF144B, RNF180, RNF43, RNF44, RORA, RTL3, RTL4, RUNX1, S100A12, S100A14, S100A16, S100A9, S1PR1, SARDH, SCAP, SCG2 (PMID 27901495)
- SCN3A, SCN7A, SCNN1A, SCNN1D, SCP2, SDCBP, SDR16C5, SDS, SEC14L1, SEC31A, SEMA3B, SEPTIN4, SERPINA10, SERPINE1, SF1, SFRP2, SGCD, SGCG, SH2D3A, SH3BGR, SH3BP1, MNMIP1, SHMT1, SIAH3, SIL1, SIN3A, SLC12A8, SLC22A8, SLC25A22, SLC25A40, SLC2A11, SLC31A1, SLC35G2, SLC37A1, SLC38A1, SLC39A12, SLC44A3, SLC45A3, SLC4A10, SLC68A1, SLC6A12, SLC6A13, SLC6A18, SLC6A5, SLC75A1, SLC7A3, SLC7A8, SLCO1B3, SLCO1C1, SLFN11, SMAD5, SMG7, SMIM1, SMIM9, SMPD2, SNAP23, SNN, SOCS2, SOCS5, SP8, SPATA6L, SPDEF, SPECC1, SPEF2, SPG21, SPIN1, SPIN2A, SPINT2, SPN, SPRY1, SQOR, SRY, SSBP3, SSPN, SSX1, SSX3, SSX5, STAR, STARD10, STARD3, STARD3NL, STATH, STK17B, STON1-GTF2A1L, SUGT1, SULT1A1, SULT1A2, SUN1, SUPT6H, SYMPK, SYNE4, SYTL1, TAB2, TACSTD2, TAF5L, TAGLN, TASOR2, TBL1XR1, TBXAS1, TCAF1, TCEA2, TCEAL2, TCF4, TCP11L1, TEAD4, TESK2, TEX11, TEX44, TFAP2A, TFEB, TGIF2LX, TGIF2LY, TGM2, THBS1, TINAGL1, TKFC, TLN1, TMC5, TMC7, TMEM109, TMEM125, TMEM140, TMEM169, TMEM171, STING1, TMEM248, TMEM40, TMEM45A, TMEM50B, TMEM52B, TMEM63B, TMEM95, TMPRSS13, TMPRSS4, TNFRSF10C, TNFRSF6B, TNIP1, TNK2, CNOT12, TNS4, TOR4A, TP53INP1, TP53INP2, TPD52L1, TRABD, TRAF2, TRAF3, TRIM17, TRIM69, TRPC7 (PMID 27901495)
- TRRAP, TSTD1, TTYH2, UAP1, UBE2G2, UBE2J2, UCMA, UCP2, ULK4, UMOD, UNC13D, UPK1B, UPK3B, UPP1, USP35, VAMP8, VASH2, VDR, VSTM2A, VSX2, VWA7, VWDE, WAS, WDFY3, WDR93, XAGE3, XAGE5, YPEL2, ZBED2, ZBTB12, ZBTB32, ZBTB40, ZBTB46, ZBTB5, ZC2HC1C, ZC3H7B, ZCCHC12, ZDBF2, ZDHHC1, ZDHHC5, ZFAND6, ZFAT, ZFP3, ZFP62, ZGRF1, ZKSCAN1, ZNF10, ZNF134, ZNF148, ZNF160, ZNF177, ZNF197, ZNF25, ZNF256, ZNF260, ZNF266, ZNF284, ZNF285, ZNF287, ZNF320, ZNF335, ZNF34, ZNF385A, ZNF385B, ZNF423, ZNF432, ZNF44, ZNF442, ZNF462, ZNF467, ZNF479, ZNF516, ZNF568, ZNF600, ZNF611, ZNF624, ZNF625, ZNF649, ZNF654, ZNF664, ZNF679, ZNF69, ZNF697, ZNF700, ZNF736, ZNF737, ZNF75A, ZNF765, ZNF773, ZNF816, ZNF846, ZNF879, ZSCAN20, ZSCAN23 (PMID 27901495)

The compound affects the methylation of 3' UTR:
- AADACL3, AARS1, ABCA12, ABLIM2, ACAN, ACRBP, ACTA2, ADAM11, ADAM12, ADAM15, ADCY9, ADCYAP1, ADGRA1, ADGRD1, ADGRE1, ADGRE2, ADORA1, AFAP1, AGPAT1, AHRR, AJAP1, AKAIN1, ALDH4A1, ALPG, AMOTL2, AMPH, ANK1, ANKLE2, ANKMY1, ANKRD13B, ANKRD33B, ANKRD53, ANO5, ANXA11, AOC2, APBA2, APC2, AQP4, AQP5, ARHGAP44, ARHGEF16, ARHGEF7, ARL3, ARL4D, ARMCX5, ARPP21, ASAP2, ASB2, ASCL1, ASPA, ATF6, ATP11A, ATP11C, ATP1B4, ATP2B2, ATP2B4, ATP6V0E1, ATP6V1G2, ATP8A2, ATP9A, ATXN1, B3GAT1, B4GALNT3, BAG4, BAHCC1, BAIAP2L2, BCORL1, BDH1, BEX1, BFSP1, BIK, BMF, BNIP3L, BPI, BPIFC, BRD7, BRMS1, BRPF1, BSG, BTNL3, BTNL9, BYSL, C10orf105, C11orf68, C11orf86, C11orf87, C15orf32, C1orf56, C1QTNF1, C1QTNF8, C2, C22orf46P, C2CD4A, C2CD4C, C3AR1, C5orf47, CA10, CABP1, CACNA1C, CADPS2, CALHM1, CALML3, CAMK2B, CAMTA2, CANT1, CAPS2, CARS1, CASKIN1, CBLIF, CBLN2, CBX7, CCDC134, CCDC142, KASH5, CCDC178, CCDC40, CCDC62, CCDC83, CCN2, CCND1, CCR2, CD177, CD180, CD200R1, CD244, CD38, CD69, CD96, CDH12, CDK14, CDK18, CDK2, CDK5R2, CDK5RAP1, CDK6, CDKL2, CDKN1C, CDV3, CEP120, CEP20, CEP85, CERK, CETN2, CGREF1, CHD5, CHL1, CHRNA4, CHST3, CHST6, CHST8 (PMID 27901495)
- CIB4, CIC, CILP2, CLEC17A, CLIP2, CLN8, CLTB, CNEP1R1, COG5, COL11A2, COL12A1, COL5A1, COL6A1, COL9A2, COTL1, COX6B2, CRACDL, CREG1, CRISPLD2, CSDE1, CSF1, CSF3, CUTA, CX3CR1, CXCL2, CXCR1, CYBB, CYP4B1, CYP8B1, CYTL1, DACT2, DBX2, DCDC2B, DCN, DCX, DDX12P, INTS6L, DDX51, DGCR6, DIO3, DIRAS1, DLG2, DLGAP2, DLX2, DNAJC7, DNASE1L1, DOK4, DOLPP1, DPP4, DPP6, DPT, DPYSL4, DTNA, DUSP6, DUSP7, DYSF, EDA, EGR2, EHD1, EHD2, ELFN1, EMX2, EN2, ENDOV, ENTREP2, EPB41L1, ERC2, ESRRB, ETNPPL, ETV7, EXOC8, EXOSC7, FADD, OTULIN, FAM114A2, FAM120B, FAM135B, FAM170B, TENT5B, LRATD1, FARP1, FBL, FBLN7, FBXL18, FBXO22, FCAR, FCER2, FCRLB, FEZ2, FGD1, FGD6, FGFBP1, FGFRL1, FHIP2B, FOXE1, FOXF1, FOXK1, FOXN4, FSCN3, FUT6, FXYD3, FZD5, GAB4, GABBR1, GABRD, GAK, GALR1, GAREM2, GARIN5A, GARIN5B, GAS2L2, GATA5, GFPT2, GGN, GHRHR, GID8, GIMAP8, GLI4, GLT6D1, GMNC, GNA12, GNA15, GNAS, GNL1, GPC5, GPR137C, GPR153, GPR20, GPR26, GPR45, GPR6, GPR78, GPS2, GPX6, GRIN2A, GRIN2D, GRP, GSAP, GSTT1, GUCA2B, H2BC12, H6PD, HAND2, HAO1, HAUS7, HDAC2, HDAC8, HERC3, HES2, HEYL (PMID 27901495)
- HGF, HIC1, HIF3A, HIPK1, HLA-DPA1, HLA-DQB1, HMGA2, HMGN2, HOXB13, HOXC11, HOXC13, HOXD3, HOXD4, HOXD9, HRK, HS3ST3A1, HS6ST3, HSPB6, HTR2C, HTR5A, HTRA3, HYOU1, ICAM5, ID2, IFFO1, IGSF9, IGSF9B, IKZF1, IL11, IL1RN, IL21R, IL27RA, ILDR1, INAFM1, INKA2, INO80E, INSL3, INSR, IPO9, IQSEC1, IQSEC3, IRF2BP1, IRF2BPL, IRS1, ITM2C, ITPA, JAKMIP3, KBTBD12, KCNA3, KCNC4, KCNE5, KCNF1, KCNG1, KCNJ1, KCNJ11, KCNJ8, KCNK17, KCNK7, KCNN1, KCNQ2, KCNT1, KEL, KIAA0513, KIAA1328, KIF26A, KLF8, KLHDC1, KLHL13, KLHL3, KLK9, KLRC2, KLRF1, KNDC1, KRT32, KRT39, KRT72, KRTAP12-4, KRTAP2-4, L1CAM, LAGE3, LARGE2, LBX2, LCE2B, LCN15, LCN8, LHX1, LIN7A, LINC02910, LMF1, LMNB2, LOXL2, LRIT1, LRRC18, LRRC27, LRRC55, LRRC74A, LRRC8E, LRRK1, LRRN2, LSG1, LTK, LVRN, LYRM4, MACC1, MACROD2, MAF1, MAGEB18, MAGEC1, MAGEC2, MAL, MAN2B1, MAP4, MAPK13, MBLAC1, MBOAT7, MCF2L, MDGA2, MEGF8, MELTF, MEN1, MESD, METTL23, MFNG, MID1IP1, MIDEAS, MLXIP, MMP11, MOG, MRFAP1L1, MROH5, MRPL4, MS4A4A, MTSS1, MTUS2, MUC21, MYBPC2, MYL1, MYOD1, NAA11, NALCN, NAV1, NCOA1, NCOA2, NCOA4, NDOR1, NDRG4, NEDD4L, NEUROD2, NFATC1, NFIX (PMID 27901495)
- NGFR, NIBAN3, NINL, NKAIN1, NKAIN4, NKIRAS2, NKPD1, NKX2-3, NKX3-2, NLGN3, NLRP3, NLRP9, NMNAT3, NOL10, NOL4, NPAS4, NPPB, NPR3, NPTX1, NRL, NSUN4, NT5E, NTHL1, NTN1, NTNG1, NUDT10, NUDT11, NUPR1, NXPH3, OCA2, ODAM, OIT3, OLIG2, OR13A1, OTC, OTP, PABIR3, PAEP, PALM3, PARVA, PARVB, PAX2, PAX3, PCDHA9, PCSK1N, PCYT1B, PDCD1, PDE4C, PDK1, PDLIM5, PEAK1, PEG10, PEX10, PFN4, PGBD5, PHKA1, PHOX2B, PIGQ, PIM3, PIP4K2B, PIWIL3, PKD1, PLEKHA8, PLEKHH2, PLPP4, PLPPR4, PMP22, PODNL1, POLN, POLR1D, POLR1G, POMGNT1, PON2, POTEA, POU2F2, PPM1E, PPP1R3F, PPP1R9A, PRDM16, PRELID3B, PRKAG3, PRKAR2A, PRKRIP1, PRLR, PRMT6, PRMT8, PRND, PROK1, PRR18, PRRT1, PRSS22, PRTN3, PSAP, PSD2, PSMB8, PSME3, PTPN6, PTPRN, PTPRO, PURG, PWWP2B, PXYLP1, QRICH2, R3HCC1, RAB11FIP3, RAB3IL1, RALBP1, RANBP3, RASD2, RASL10B, RASSF2, RBP7, RBPJL, RERE, RFLNA, RFPL3, RFTN2, RGS10, RGS6, RGS7BP, RHO, RHOJ, RIN2, RING1, RLBP1, RNASE1, RND2, RNMT, ROBO4, RPH3A, RPRM, RPS20, RPS6KA2, RPS6KA5, RPS6KB2, RRAS, RRBP1, RRM2, RTP1, RUNX3, RUSF1, RXRB, RYR2, SAE1, SDHAF2, SELENOM, SELENOO, SEMG2, SERPINA1, SF3A1 (PMID 27901495)
- SF3B3, SFRP1, SRSF1, SFXN3, SH2D5, SHANK2, SHISA9, SHOX2, SIGIRR, SIGLEC1, SIGLEC6, SIGLECL1, SIM2, SIPA1, SIRPG, SIX2, SLA, SLAMF6, SLC17A4, SLC17A9, SLC1A2, SLC2A1, SLC2A5, SLC43A2, SLC4A9, SLC6A1, SLC6A3, SLC6A6, SLC7A3, SLCO4C1, SLCO5A1, SLITRK4, SMAP2, SMG1, SMYD3, SNX29, SOCS2, SOX11, SOX18, SOX3, SP5, SPANXN1, SPATA20, SPATA33, SPEF1, SPEG, SPMIP4, SPON2, SPRR2G, SRCAP, SRGAP3, SSRP1, SSTR1, SSTR5, ST6GAL2, STAT4, STAT6, SYNE2, SYNGAP1, SYNPR, SYP, SYPL2, SYT6, SYT7, TAB1, TADA3, TAF12, TAFA5, TAP2, TBX6, TCF21, TCFL5, TDRD10, TDRKH, TECPR2, TESK1, TEX2, TFE3, TGM7, THUMPD1, THUMPD3, TLE6, TLN2, TMED7-TICAM2, TMEM130, TMEM139, TMEM174, TMEM184B, TMEM200B, TMEM208, TMEM71, TMEM88, TMSB4Y, TMX2, TNFRSF8, TNFSF4, TNNC2, TNNI3K, TNNT1, TNRC6C, TOLLIP, TOX2, TP53RK, TP53TG5, TPCN2, TRANK1, TRIM15, TRIM40, TRIM63, TRIOBP, TRNP1, TRPC6, TSEN54, TSHZ2, TSNARE1, TSPAN33, TSSK6, TTC23L, TYMSOS, UBA7, UBE2I, UBE2Z, UBXN10, UGT1A6, UGT2B4, ULK2, UMODL1, UNC13A, UNC5CL, UNC79, UNKL, UPK3A, UPK3B, USP4, USP42, UTF1, VANGL2, VAX1, VEPH1, VIPR1, VPS37D, VSX1, VTCN1, VWA1, VWA5B2, WDR3, NSD2, NSD3, WIPI2, WNT1 (PMID 27901495)
- WSCD1, XAB2, XK, YPEL3, YWHAG, ZC3H12B, ZDHHC11, ZFP41, ZFR2, ZHX3, ZIC1, ZIK1, ZMIZ1, ZNF10, ZNF143, ZNF318, ZNF365, ZNF37A, ZNF445, ZNF491, ZNF518A, ZNF596, ZNF609, ZNF837, ZNRF1, ZSCAN25, ZSCAN5A (PMID 27901495)
- ACER1, ADCY1, AFAP1L1, AVPR1B, B3GNT6, BLOC1S3, BMPR1A, BOK, C20orf203, CAMK1D, CD2BP2, CD59, CDHR3, CHRNA2, COPA, CREB3L3, CRX, CYP27C1, DEF8, DLL4, DLX3, EPHB2, FBXL20, FLT4, GALNT2, GATAD2B, GNAO1, GNB4, HIC2, IGSF8, IL2RB, KLHL29, LRRC3, MARCHF2, MGAT3, MMP2, MYH11, NACC2, NATD1, NCS1, NUP214, PALD1, PCSK2, PGGHG, PPP2R2C, PSMD3, RAB3C, RPL10, RTL5, S1PR3, SNPH, STMN1, TACO1, THEM6, TRIM11, TSPAN9, UBL4A, UNC5B, ZBTB7C (PMID 30157460)

The compound results in decreased methylation of 3' UTR:
- ABCC3, ABCC4, ABCF1, ABHD2, ABL2, ACADSB, ACER3, ACOXL, ACP3, ACSL3, ACSS3, ACTL8, ACY3, ADAD2, ADCY2, ADGRB1, ADGRG3, ADRA1A, AFDN, AGBL4, AGMO, AIRIM, AK2, AKAP10, AKR1C4, ALB, ALDH3B1, ALOX12B, SLC35G3, AMER1, ANKRD34A, ANO4, APOOL, APP, ARAF, ARC, ARHGAP22, ARHGAP33, ARL14, ARL4C, ARNT, ARSF, ARSL, ARTN, ASAP3, ATCAY, ATG9B, ATP10A, ATP6AP1, AVEN, AVPR1A, AWAT2, B3GNT7, BBOF1, BEST3, BHMT, BLOC1S3, BNC2, BRD3, BABAM2, BSPRY, BTBD2, C1GALT1C1, C1orf159, C1QL1, C1QTNF6, C4orf50, CA13, CA8, CABLES1, CACNA2D1, CACNA2D4, CACNG3, CALML4, CAMTA1, CAPS, CARD8, CCDC140, CCDC172, CCDC184, CCDC71L, CCDC77, CCKBR, CCNB3, CCNO, CCSER1, CD14, CD36, CD99L2, CDADC1, CDC25A, CDC42EP2, CDCA5, CDHR2, CDIP1, CELF4, CEMIP2, CENPH, CEP68, CERS4, CES5A, CETN1, CFAP47, CFAP52, CFAP74, CGN, CHCHD6, CHRM2, CHRNA9, CIB3, CIMIP5, CISD1, CITED4, CLDN4, CLEC16A, CLMN, CLMP, CLYBL, CNGA2, CNPY1, CNTNAP1, COL18A1, COL22A1, COL23A1, COL4A6, COL6A2, COPS8, CPA4, CPEB3, CPLANE2, CPNE2, CPNE7, CREB3L2, CRHR1, CRMA, CRTC1, CSMD1, CST6, CT47B1, CTBP1, CTPS2, CUBN, CYB561D1, CYP11A1, CYP21A2, CYS1, CYSRT1, CYTIP, DACT3, DCC (PMID 27901495)
- DCLK2, DCP2, DCPS, DDN, DDX3Y, DDX47, DEDD2, DENND5A, DEXI, DGAT2L6, DGKB, DGKG, DHDDS, DHDH, DHX57, DLG3, DLG4, DLL3, DLX1, DNAH8, DNAJB2, DNAJC5G, DNAJC6, DOK6, DPP10, DRD4, DRICH1, DRP2, DSC3, DSCAML1, DTNB, DTX1, DUSP2, DUSP28, DUSP9, DYNLT1, DYNLT3, EBF1, EBP, ECHS1, ECSIT, EDA2R, EDEM1, EFNB1, EGLN2, EIF1AY, EIF4E3, ELAVL3, ELK1, ELN, ELSPBP1, EMP3, EPB41L2, EPCIP, EPHB1, EPHB6, ERICH1, ERLIN1, ESM1, ESR1, ETNK2, EXOG, EYA4, F13A1, F7, PHETA1, FAM124A, RETREG2, FAM174B, FAM53A, FAM53B, RIPOR1, SACK1H, LRATD2, FASTKD2, FBXL22, FBXL7, FBXL9P, FEM1B, FGF13, FGFBP3, FHL5, FIBCD1, FKBP10, FLNA, FLNC, FLT4, FLVCR2, FOXD1, FOXL2NB, FOXN1, FOXO4, FREM2, FRMD1, FRMPD1, FRMPD4, FRZB, FTCD, FTSJ1, GAB3, GABRA4, GABRG1, GABRG3, GABRP, GAGE1, GALNT14, GALP, GALR3, GAS7, GATD3, GCLC, GCNT3, GDF3, GDPD3, GEMIN7, GFOD3P, GFRA2, GGA3, GJB1, GJB4, GLB1L2, GLB1L3, GLOD5, GLT1D1, GNG7, GP2, GPAT4, GPATCH2, GPIHBP1, GPR143, GPR15LG, GPR173, GPR68, GPT2, GREM1, GRIK3, GRIK5, GRK4, GRM1, GRM7, GSC, GUCY2D, GYG2, H2AC11, H2BC10, H3C8, HAND1, HAPLN4, HBA1, HCCS (PMID 27901495)
- HEPACAM, HES1, HGS, HLA-DQA2, HLA-DRA, HLA-DRB1, HM13, HNRNPUL1, HOXB9, HOXD10, HPGDS, HRH1, HRH3, HS3ST3B1, HTR3C, HTR4, ICAM2, ID4, IFI44L, IFITM1, IGF1, IGLON5, IGSF11, IGSF21, IL13, IL13RA1, IL1RAPL1, IL5RA, INSC, IQSEC2, IRX2-DT, ISCA1P1, ISG15, ISLR2, ITGA11, ITGA7, ITIH6, ITPK1, ITPR2, IVD, IZUMO2, JAM2, JCAD, JHY, KANK4, KAT8, KBTBD6, KCNA6, KCNAB2, KCNB1, KCNC3, KCNG3, KCNH2, KCTD11, KIAA1210, KIF1A, KIF2A, KIF3B, KIFC2, KIRREL3, KLF15, KLHDC3, KLHL12, KLHL35, KLHL6, KLK15, KLK5, KLK6, KRT81, KRTAP13-2, KRTAP15-1, KRTAP24-1, KRTAP26-1, KXD1, LAPTM4A, LAPTM5, LAS1L, LDLRAP1, LEF1, LELP1, LGI3, LILRA1, LILRA6, LILRB2, LILRB5, LIM2, LIMD1, LINC02870, LPAR4, LPGAT1, LRRC2, LRRC23, LRRC3, LRRC56, LRRC8D, LRTM2, MAF, MAGEA3, MAGEA8, MAGEE2, MAMLD1, MAP10, MAPK3, MAPK8IP2, MARCKS, MARK3, MASP2, MAT1A, MBD6, MCF2L2, MCL1, MCTS1, MDFI, MEF2C, MEFV, MESP1, MFSD2A, MGAT5B, MGRN1, MICB, MIER2, MINDY4, MIR1915HG, MIR205HG, MKS1, MLPH, MMGT1, MMP26, MOBP, MPZL1, MSN, MTMR1, MTURN, MXRA5, MYADM, MYBPC3, MYL3, MYO1G, N4BP2L2, NAA38, NAA40, NACAD, NALF2, NANOG, NEBL, NECAB2, NEFL, NEFM, NELFE, NEURL1B (PMID 27901495)
- NEUROD1, NFASC, NIN, NKAIN2, NKG7, NKX2-8, NLGN1, NLRP8, NME6, NMUR2, NOTCH3, NOVA1, NPEPL1, NPW, NR1H2, NR2C2AP, NR2F1, NRG1, NRG2, NRXN3, NUMBL, NXF5, OBP2A, OBSCN, OCIAD2, OCRL, ODAD4, OLFM1, OLFML2A, OPA3, OR52L1, OSR1, OTOF, OTUD5, P2RX1, PABPC1L2A, PABPC1L2B, PADI1, PAN2, PAPPA, PAX1, PBDC1, PCBD1, PCBP3, PCDH1, PCDH11Y, PCDH18, PCDH19, PCDH9, PCNX1, PCSK4, PDE3A, PDK3, PDPN, PDXDC1, PDZD11, PEDS1, PEG3, PELI3, PGAP1, PGK1, PGM5, PHAX, PHF8, PHLDA3, PIGA, PIGX, PIK3AP1, PITPNM3, PITX2, PLA2G4D, PLB1, PLEKHA7, PLEKHM3, PLPP2, PLS3, PLXDC1, PLXNB3, PMP2, PNCK, PNLIPRP1, PNOC, POLA1, POLM, PPDPF, PPFIA2, PPIF, PPL, PPM1F, PPM1L, PPP1R12B, PPP1R13L, PPTC7, PRCD, PRDM9, PRDX5, PRKAA2, PRKCA, PRKCB, PRKDC, PROK2, PRR5L, PRX, PSORS1C1, PTCHD1, PTCRA, PTGFRN, PTK6, PTOV1, PTP4A3, PTPRN2, PURA, PYCR2, RAB24, RAB3IP, RANBP10, RAPGEFL1, RASD1, RBFOX1, RBM10, RBM17, RBM19, RBM4, RBMX2, RCC2, RCVRN, REG1A, REG1B, RELN, REM2, RETSAT, RFLNB, RGS11, RGS18, RGS9, RHBDF2, RHOV, RIC8A, RNF111, RNF144A, RNF19A, RNF39, RRAGB, RTL3, SAFB2, SALL1, SAMD4A, SAMD8, SAP30BP, SAPCD1 (PMID 27901495)
- SASH3, SCAMP5, SCCPDH, SCNN1D, SCRT2, SEC14L3, SEMA6B, SENP2, SERF2, SERTAD3, SGCD, SGCZ, SGTA, SH2D7, SH3PXD2B, SHANK1, SHISA3, SHROOM3, SHROOM4, SIGLEC10, SIK1, SLC12A7, SLC16A12, SLC17A8, SLC25A14, SLC25A43, SLC26A1, SLC26A9, SLC29A4, SLC30A8, SLC35A2, SLC38A5, SLC38A7, SLC39A13, SLC5A1, SLC6A19, SLC7A6, SLC8B1, SLCO1C1, SLCO2B1, SLITRK3, SMARCE1, SMOC2, SMOX, SMTNL2, SMYD4, SNIP1, SNN, SNRNP48, SNRPN, SNTA1, SOX15, SPANXN2, SPANXN4, SPATA46, SPATC1, SPEN, SPIB, SPIN1, SPINT1, SPRED3, SPSB4, SPTB, SREBF1, SSH3, SSUH2, SSX3, ST6GAL1, STAG3L4, STARD5, STATH, STAU2, STMN3, STOML1, STRA6, STX11, STX5, STYXL2, SUFU, SUSD5, SVOP, SYDE1, SYN1, SYT11, SYT4, SYT5, SZRD1, TBXT, TAC4, TAF7L, TBC1D21, TBC1D26, TBL2, TBX3, TCEAL6, TENM3, TERT, TFAP2A, TGFBR2, TGIF2LY, TGOLN2, THBS2, THRB, THSD7A, THY1, TIMM17B, TLR5, TMC6, TMC8, TMED2, TMEM127, TMEM132E-DT, TMEM167B, TMEM233, TMEM240, TNFAIP1, TNP2, TNS3, TOR4A, TPCN1, TPH2, TPK1, TPSG1, TRAF3IP2, TRAF5, TRH, TRIM17, TRIM31, TRIM51, TRIM54, TRIM58, TRIM7, TRPC5, TRPM6, TSHR, TSPAN32, TSPAN7, TSPAN8, TSPYL2, TTBK1, TTC1, TTLL2, TTYH2, TUBB2B, TRARG1, UBE2L6, UBE2QL1, UBE4A, UBR4, UNC80 (PMID 27901495)
- UPRT, UQCRC1, UROC1, USP11, USP51, VENTX, VIPAS39, VMA21, VPS28, VPS52, VPS53, VSIG10L, VSTM1, VTN, VWA3A, WBP2, GALNT17, WDR27, WNT5A, XIRP2, XYLT1, YPEL4, ZBTB33, ZBTB7C, ZC3H11A, ZC4H2, ZCCHC24, ZEB2, ZFP28, ZFP82, ZIC4, ZMYM3, ZNF155, ZNF19, ZNF239, ZNF260, ZNF304, ZNF428, ZNF431, ZNF436-AS1, ZNF518B, ZNF547, ZNF549, ZNF551, ZNF605, ZNF610, ZNF615, ZNF784, ZNF792, ZNF831, ZNF84, ZNF879, ZSCAN18, ZSWIM1, ZXDA (PMID 27901495)

The compound results in decreased methylation of exon:
- A2ML1, ABCC9, ACAN, ACP7, ACTMAP, ACTR3C, ACTRT1, ADAM8, ADCK2, ADH7, ADIRF, AGAP2, AGMO, AGT, AJM1, AKAP12, AKAP7, AKR1C4, ALDH1A3, ALDH2, ALDH3B2, ALOX12B, ALOX5, ALPK3, ALPP, AMPD3, ANKFN1, ANKRD53, AOC3, AOX1, APC, AQP11, AQP5, ARHGAP32, ARHGAP45, ARHGEF17, ARL14, ARSB, ARSI, ARTN, ASB9, ATG9B, ATL1, ATP2B3, ATP5MC1, ATP5MC2, ATP6V0A4, AVPR2, B3GALT6, BARHL1, BBC3, BCAN, BCR, BICC1, BLNK, BMP10, BOC, BOLL, BORCS6, BPIFB6, BRD4, BRINP3, BSPH1, BTBD3, C10orf90, C11orf52, C12orf71, C15orf32, C16orf96, C1orf210, C1R, C2, C22orf15, C2CD4A, C2orf66, C3AR1, C6orf141, C6orf62, CA9, CABP7, CACNA1A, CACNA1S, CACNG5, CACNG6, CAPSL, CARD17P, CARHSP1, CARTPT, CAT, CATSPER1, CBLC, CBR1, CCDC13, CCDC42, CCDC71L, CCL13, CCNE1, CCNP, CD14, CD163L1, CD164L2, CD1C, CD200, CD248, CD36, CD37, CD74, CDH2, CDX1, CETN1, CFAP184, CFAP69, CFB, CFI, CFP, CGAS, CH25H, CHMP7, CHRNB1, CHST14, CHST4, CHST9, CIITA, CIMIP5, CITED4, CLDN4, CLDN7, CLXN, CMPK1, CMTM1, CNTNAP1, COL11A1, COL16A1, COL24A1, COL7A1, COX4I2, CREB5, CSF2, CSMD2, CSN3, CSTA, CTNNA2, CTXN3, CXCR1, CYFIP2, CYP2C18, CYP2W1, CYTIP, DAND5, DAPK3 (PMID 27901495)

Compound: Benzo(a)pyrene (MeSH D001564)
